EC 7.2.1.1: NADH:ubiquinone reductase (Na+-transporting) (BRENDA) (part 4 of 7)

IC50:
- 0.0000013 mM for 3-[(2E,6E)-8-hydroxy-3,7-dimethylocta-2,6-dien-1-yl]-2-methylquinolin-4(1H)-one 2-azido-5-iodobenzoate (mutant G141A, pH 8.0, 30°C); Vibrio cholerae serotype O1 [Ito 2017]
- 0.0000016 mM for 3-[(2E,6E)-8-hydroxy-3,7-dimethylocta-2,6-dien-1-yl]-2-methylquinolin-4(1H)-one 2-azido-5-iodobenzoate (wild-type, pH 8.0, 30°C); Vibrio cholerae serotype O1 [Ito 2017]
- 0.000002 mM for aurachin D-42 (wild-type, pH 8.0, 30°C); Vibrio cholerae serotype O1 [Ito 2017]
- 0.0000027 mM for aurachin D-42 (mutant Y36A, pH 8.0, 30°C); Vibrio cholerae serotype O1 [Ito 2017]
- 0.0000028 mM for aurachin D-42 (mutant G38V, pH 8.0, 30°C); Vibrio cholerae serotype O1 [Ito 2017]
- 0.0000033 mM for 3-[(2E,6E)-8-hydroxy-3,7-dimethylocta-2,6-dien-1-yl]-2-methylquinolin-4(1H)-one 2-azido-5-iodobenzoate (mutant Y36A, pH 8.0, 30°C); Vibrio cholerae serotype O1 [Ito 2017]
- 0.0000033 mM for aurachin D-42 (mutant G141A, pH 8.0, 30°C); Vibrio cholerae serotype O1 [Ito 2017]
- 0.000005 mM for korormicin (wild-type, pH 8.0, 30°C); Vibrio cholerae serotype O1 [Ito 2017]
- 0.0000057 mM for 3-[(2E,6E)-8-hydroxy-3,7-dimethylocta-2,6-dien-1-yl]-2-methylquinolin-4(1H)-one 2-azido-5-iodobenzoate (mutant G38V, pH 8.0, 30°C); Vibrio cholerae serotype O1 [Ito 2017]
- 0.000008 mM for korormicin (mutant G38V, pH 8.0, 30°C); Vibrio cholerae serotype O1 [Ito 2017]
- 0.0000081 mM for korormicin (mutant Y36A, pH 8.0, 30°C); Vibrio cholerae serotype O1 [Ito 2017]
- 0.00001 mM for 3-[(2E,6E)-8-hydroxy-3,7-dimethylocta-2,6-dien-1-yl]-2-methylquinolin-4(1H)-one 2-azido-5-iodobenzoate (mutant E144C, pH 8.0, 30°C); Vibrio cholerae serotype O1 [Ito 2017]
- 0.0001 mM for Ag+; Vibrio harveyi [Fadeeva 2008b]
- 0.0001 mM for Ag+ (pH and temperature not specified in the publication); Vibrio cholerae serotype O1 [Lin 2007]
- 0.00013 mM for 2-n-heptyl-4-hydroxyquinoline N-oxide; Vibrio harveyi [Fadeeva 2008b]
- 0.00055 mM for 2-n-heptyl-4-hydroxyquinoline N-oxide; Klebsiella pneumoniae [Fadeeva 2008b]
- 0.00059 mM for 5-azido-3-[(2E,6E)-8-hydroxy-3,7-dimethylocta-2,6-dien-1-yl]-2-methylquinolin-4(1H)-one 4-iodobenzoate (wild-type, pH 8.0, 30°C); Vibrio cholerae serotype O1 [Ito 2017]
- 0.00082 mM for korormicin (mutant G141A, pH 8.0, 30°C); Vibrio cholerae serotype O1 [Ito 2017]
- 0.00083 mM for 5-azido-3-[(2E,6E)-8-hydroxy-3,7-dimethylocta-2,6-dien-1-yl]-2-methylquinolin-4(1H)-one 4-iodobenzoate (mutant Y36A, pH 8.0, 30°C); Vibrio cholerae serotype O1 [Ito 2017]
- 0.00096 mM for 5-azido-3-[(2E,6E)-8-hydroxy-3,7-dimethylocta-2,6-dien-1-yl]-2-methylquinolin-4(1H)-one 4-iodobenzoate (mutant G38V, pH 8.0, 30°C); Vibrio cholerae serotype O1 [Ito 2017]
- 0.0012 mM for 2-n-heptyl-4-hydroxyquinoline N-oxide (mutant G141A, pH 8.0, 30°C); Vibrio cholerae serotype O1 [Ito 2017]
- 0.002 mM for 2-n-heptyl-4-hydroxyquinoline N-oxide (wild-type, pH 8.0, 30°C); Vibrio cholerae serotype O1 [Ito 2017]
- 0.0031 mM for 2-n-heptyl-4-hydroxyquinoline N-oxide (mutant Y36A, pH 8.0, 30°C); Vibrio cholerae serotype O1 [Ito 2017]
- 0.0045 mM for 2-n-heptyl-4-hydroxyquinoline N-oxide (mutant G38V, pH 8.0, 30°C); Vibrio cholerae serotype O1 [Ito 2017]
- 0.0052 mM for 5-azido-3-[(2E,6E)-8-hydroxy-3,7-dimethylocta-2,6-dien-1-yl]-2-methylquinolin-4(1H)-one 4-iodobenzoate (mutant G141A, pH 8.0, 30°C); Vibrio cholerae serotype O1 [Ito 2017]
- 0.01 mM for 3-[(2E,6E)-8-hydroxy-3,7-dimethylocta-2,6-dien-1-yl]-2-methylquinolin-4(1H)-one 2-azido-5-iodobenzoate (mutant G140A, pH 8.0, 30°C); Vibrio cholerae serotype O1 [Ito 2017]
- 0.012 mM for aurachin D-42 (mutant E144C, pH 8.0, 30°C); Vibrio cholerae serotype O1 [Ito 2017]
- 0.012 mM for aurachin D-42 (mutant G140A, pH 8.0, 30°C); Vibrio cholerae serotype O1 [Ito 2017]
- 0.027 mM for 5-azido-3-[(2E,6E)-8-hydroxy-3,7-dimethylocta-2,6-dien-1-yl]-2-methylquinolin-4(1H)-one 4-iodobenzoate (mutant E144C, pH 8.0, 30°C); Vibrio cholerae serotype O1 [Ito 2017]
- 0.027 mM for 5-azido-3-[(2E,6E)-8-hydroxy-3,7-dimethylocta-2,6-dien-1-yl]-2-methylquinolin-4(1H)-one 4-iodobenzoate (mutant G140A, pH 8.0, 30°C); Vibrio cholerae serotype O1 [Ito 2017]
- 0.05 mM for annonin VI (IC50: 0.05 mM); Klebsiella pneumoniae [Vgenopoulou 2006]
- 0.05 mM for korormicin (mutant E144C, pH 8.0, 30°C); Vibrio cholerae serotype O1 [Ito 2017]
- 0.05 mM for korormicin (mutant G140A, pH 8.0, 30°C); Vibrio cholerae serotype O1 [Ito 2017]
- 0.2 mM for 2-n-heptyl-4-hydroxyquinoline N-oxide (mutant E144C, pH 8.0, 30°C); Vibrio cholerae serotype O1 [Ito 2017]
- 0.2 mM for 2-n-heptyl-4-hydroxyquinoline N-oxide (mutant G140A, pH 8.0, 30°C); Vibrio cholerae serotype O1 [Ito 2017]

KM:
- Km(Na+) is 0.0001 mM; Azotobacter vinelandii [Fadeeva 2008b]
- Km(Na+) is 0.067 mM; Klebsiella pneumoniae [Fadeeva 2008b]
- Km(Na+) is 0.67 mM; Vibrio harveyi [Fadeeva 2008b]
- Kmapp(Na+) is: 1.1 mM for wild-type enzyme, 1.4 mM for subunit D mutant D88L, 9.3 mM for subunit D mutant D133A; Vibrio cholerae serotype O1 [Juarez 2009a]
- Kmapp(Na+) is: 1.1 mM for wild-type enzyme, 13.1 mM for subunit E mutant E95A; Vibrio cholerae serotype O1 [Juarez 2009a]
- Kmapp(Na+) is: 1.1 mM for wild-type enzyme, 2.1 mM for subunit B mutant E28A, 4.2 mM for subunit B mutant E144L, 0.9 mM for subunit B mutant D346A, above 100 mM for subunit B mutant D397A; Vibrio cholerae serotype O1 [Juarez 2009a]
- Michaelis-Menten kinetics in the absence of 2,5-dibromo-3-methyl-6-isopropyl-4-benzoquinone; Vibrio cholerae serotype O1 [Nedielkov 2013]
- in wild-type Na+-NQR, the sodium dependence of the steady state turnover follows a Michaelis-Menten behavior, while the kinetics of the NqrB-D397A mutant show an unsaturable behavior for sodium. Kinetic mechanism, modeling, overview; Vibrio cholerae serotype O1 [Shea 2013]
- kinetics; Vibrio cholerae serotype O1 [Juarez 2012]
- steady-state and transient kinetics, together with equilibrium binding measurements to define the number of cation-binding sites and characterize their roles in the enzyme, overview; Vibrio cholerae serotype O1 [Juarez 2011]
- 0.0025 mM for ubiquinone (wild-type enzyme, pH 8.0, temperature not specified in the publication); Vibrio cholerae serotype O1 [Juarez 2012]
- 0.0025 mM for ubiquinone-1 (wild-type, pH 8.0, temperature not specified in the publication); Vibrio cholerae serotype O1 [Juarez 2012]
- 0.0088 mM for ubiquinone (NqrB, mutant G141L, pH 8.0, temperature not specified in the publication); Vibrio cholerae serotype O1 [Juarez 2012]
- 0.0088 mM for ubiquinone-1 (NqrB, mutant G141L, pH 8.0, temperature not specified in the publication); Vibrio cholerae serotype O1 [Juarez 2012]
- 0.0147 mM for NADH (pH 8.0, 30°C, wild-type enzyme); Vibrio harveyi [Fadeeva 2011]
- 0.015 mM for ubiquinone (NqrB, mutant G141A, pH 8.0, temperature not specified in the publication); Vibrio cholerae serotype O1 [Juarez 2012]
- 0.015 mM for ubiquinone-1 (NqrB, mutant G141A, pH 8.0, temperature not specified in the publication); Vibrio cholerae serotype O1 [Juarez 2012]
- 0.0234 mM for ubiquinone (NqrB, mutant G141V, pH 8.0, temperature not specified in the publication); Vibrio cholerae serotype O1 [Juarez 2012]
- 0.0234 mM for ubiquinone-1 (NqrB, mutant G141V, pH 8.0, temperature not specified in the publication); Vibrio cholerae serotype O1 [Juarez 2012]
- 0.0245 mM for ubiquinone (pH 7.5, 25°C, quinol formation); Vibrio cholerae serotype O1 [Nedielkov 2013]
- 0.0296 mM for NADH (pH 7.5, 25°C, NADH oxidation); Vibrio cholerae serotype O1 [Nedielkov 2013]
- 0.0465 mM for NADH (pH 8.0, 30°c, mutant C377A); Vibrio harveyi [Fadeeva 2011]
- 0.1 mM for ubiquinone (above, mutant NqrB-G140A, pH 8.0, temperature not specified in the publication); Vibrio cholerae serotype O1 [Juarez 2012]
- 0.1 mM for ubiquinone-1 (mutant G140A, pH 8.0, temperature not specified in the publication); Vibrio cholerae serotype O1 [Juarez 2012]
- 0.1 mM for ubiquinone-1 (mutant G140L, pH 8.0, temperature not specified in the publication); Vibrio cholerae serotype O1 [Juarez 2012]
- 0.25 mM for n Na+/in (mutant D397C, presence of 2-mercaptoethanol, pH 8.0, temperature not specified in the publication); Vibrio cholerae serotype O1 [Shea 2013]
- 0.7 mM for n Na+/in (mutant D397C, pH 8.0, temperature not specified in the publication); Vibrio cholerae serotype O1 [Shea 2013]
- 1.8 mM for n Na+/in (mutant D397E, pH 8.0, temperature not specified in the publication); Vibrio cholerae serotype O1 [Shea 2013]
- 2.4 mM for n Li+/in (mutant D397N, pH 8.0, temperature not specified in the publication); Vibrio cholerae serotype O1 [Shea 2013]
- 2.5 mM for n Li+/in (mutant D397E, pH 8.0, temperature not specified in the publication); Vibrio cholerae serotype O1 [Shea 2013]
- 2.5 mM for n Na+/in (wild-type, pH 8.0, temperature not specified in the publication); Vibrio cholerae serotype O1 [Shea 2013]
- 2.7 mM for n Li+/in (mutant D397C, presence of 2-mercaptoethanol, pH 8.0, temperature not specified in the publication); Vibrio cholerae serotype O1 [Shea 2013]
- 2.8 mM for n Na+/in (mutant D397S, pH 8.0, temperature not specified in the publication); Vibrio cholerae serotype O1 [Shea 2013]
- 2.9 mM for n Li+/in (mutant D397S, pH 8.0, temperature not specified in the publication); Vibrio cholerae serotype O1 [Shea 2013]
- 3.1 mM for n Na+/in (mutant D397N, pH 8.0, temperature not specified in the publication); Vibrio cholerae serotype O1 [Shea 2013]
- 3.5 mM for n Li+/in (wild-type, pH 8.0, temperature not specified in the publication); Vibrio cholerae serotype O1 [Shea 2013]

kcat:
- 100 s-1 for n Li+/in (mutant D397N, pH 8.0, temperature not specified in the publication); Vibrio cholerae serotype O1 [Shea 2013]
- 101.3 s-1 for ubiquinone-1 (mutant D397S, pH 8.0, temperature not specified in the publication, presence of 100 mM Na+); Vibrio cholerae serotype O1 [Shea 2013]
- 102.9 s-1 for ubiquinone-1 (mutant D397C, pH 8.0, temperature not specified in the publication, presence of 100 mM Li+); Vibrio cholerae serotype O1 [Shea 2013]
- 110 s-1 for n Li+/in (mutant D397E, pH 8.0, temperature not specified in the publication); Vibrio cholerae serotype O1 [Shea 2013]
- 110.6 s-1 for ubiquinone-1 (mutant D397C, presence of 2-mercaptoethanol, pH 8.0, temperature not specified in the publication, presence of 100 mM Li+); Vibrio cholerae serotype O1 [Shea 2013]
- 115 s-1 for n Li+/in (mutant D397C, presence of 2-mercaptoethanol, pH 8.0, temperature not specified in the publication); Vibrio cholerae serotype O1 [Shea 2013]
- 115 s-1 for n Na+/in (mutant D397S, pH 8.0, temperature not specified in the publication); Vibrio cholerae serotype O1 [Shea 2013]
- 122.9 s-1 for ubiquinone-1 (mutant D397N, pH 8.0, temperature not specified in the publication, presence of 100 mM Na+); Vibrio cholerae serotype O1 [Shea 2013]
- 124 s-1 for n Li+/in (mutant D397S, pH 8.0, temperature not specified in the publication); Vibrio cholerae serotype O1 [Shea 2013]
- 127 s-1 for n Na+/in (mutant D397E, pH 8.0, temperature not specified in the publication); Vibrio cholerae serotype O1 [Shea 2013]
- 127 s-1 for n Na+/in (mutant D397N, pH 8.0, temperature not specified in the publication); Vibrio cholerae serotype O1 [Shea 2013]
- 129.6 s-1 for ubiquinone-1 (mutant D397E, pH 8.0, temperature not specified in the publication, presence of 100 mM Na+); Vibrio cholerae serotype O1 [Shea 2013]
- 152.9 s-1 for ubiquinone-1 (mutant D397C, pH 8.0, temperature not specified in the publication, presence of 100 mM Na+); Vibrio cholerae serotype O1 [Shea 2013]
- 162.2 s-1 for ubiquinone-1 (mutant D397C, presence of 2-mercaptoethanol, pH 8.0, temperature not specified in the publication, presence of 100 mM Na+); Vibrio cholerae serotype O1 [Shea 2013]
- 170 s-1 for n Na+/in (mutant D397C, pH 8.0, temperature not specified in the publication); Vibrio cholerae serotype O1 [Shea 2013]
- 170 s-1 for n Na+/in (mutant D397C, presence of 2-mercaptoethanol, pH 8.0, temperature not specified in the publication); Vibrio cholerae serotype O1 [Shea 2013]
- 180 s-1 for n Li+/in (wild-type, pH 8.0, temperature not specified in the publication); Vibrio cholerae serotype O1 [Shea 2013]
- 200 s-1 for ubiquinone (mutant G140A, pH 8.0, temperature not specified in the publication); Vibrio cholerae serotype O1 [Juarez 2012]
- 200 s-1 for ubiquinone-1 (mutant G140A, pH 8.0, temperature not specified in the publication); Vibrio cholerae serotype O1 [Juarez 2012]
- 200 s-1 for ubiquinone-1 (mutant G140L, pH 8.0, temperature not specified in the publication); Vibrio cholerae serotype O1 [Juarez 2012]
- 205.5 s-1 for ubiquinone-1 (wild-type, pH 8.0, temperature not specified in the publication, presence of 100 mM Li+); Vibrio cholerae serotype O1 [Shea 2013]
- 388 s-1 for ubiquinone (mutant G141V, pH 8.0, temperature not specified in the publication); Vibrio cholerae serotype O1 [Juarez 2012]
- 388 s-1 for ubiquinone-1 (mutant G141V, pH 8.0, temperature not specified in the publication); Vibrio cholerae serotype O1 [Juarez 2012]
- 425 s-1 for ubiquinone (mutant G141A, pH 8.0, temperature not specified in the publication); Vibrio cholerae serotype O1 [Juarez 2012]
- 425 s-1 for ubiquinone-1 (mutant G141A, pH 8.0, temperature not specified in the publication); Vibrio cholerae serotype O1 [Juarez 2012]
- 448.9 s-1 for NADH (wild-type, pH 8.0, temperature not specified in the publication); Vibrio cholerae serotype O1 [Shea 2013]
- 463 s-1 for ubiquinone (mutant G141L, pH 8.0, temperature not specified in the publication); Vibrio cholerae serotype O1 [Juarez 2012]
- 463 s-1 for ubiquinone-1 (mutant G141L, pH 8.0, temperature not specified in the publication); Vibrio cholerae serotype O1 [Juarez 2012]
- 487.7 s-1 for NADH (mutant D397K, pH 8.0, temperature not specified in the publication, presence of 100 mM Na+); Vibrio cholerae serotype O1 [Shea 2013]
- 495.4 s-1 for NADH (mutant D397C, presence of 2-mercaptoethanol, pH 8.0, temperature not specified in the publication); Vibrio cholerae serotype O1 [Shea 2013]
- 500 s-1 for n Na+/in (wild-type, pH 8.0, temperature not specified in the publication); Vibrio cholerae serotype O1 [Shea 2013]
- 501.4 s-1 for NADH (mutant D397C, pH 8.0, temperature not specified in the publication); Vibrio cholerae serotype O1 [Shea 2013]
- 511.7 s-1 for NADH (mutant D397S, pH 8.0, temperature not specified in the publication); Vibrio cholerae serotype O1 [Shea 2013]
- 5199 s-1 for NADH (mutant D397K, pH 8.0, temperature not specified in the publication); Vibrio cholerae serotype O1 [Shea 2013]
- 521.9 s-1 for NADH (mutant D397K, pH 8.0, temperature not specified in the publication, presence of 100 mM Li+); Vibrio cholerae serotype O1 [Shea 2013]
- 525 s-1 for ubiquinone (wild-type enzyme, pH 8.0, temperature not specified in the publication); Vibrio cholerae serotype O1 [Juarez 2012]
- 525 s-1 for ubiquinone-1 (wild-type, pH 8.0, temperature not specified in the publication); Vibrio cholerae serotype O1 [Juarez 2012]
- 528.5 s-1 for ubiquinone-1 (wild-type, pH 8.0, temperature not specified in the publication, presence of 100 mM Na+); Vibrio cholerae serotype O1 [Shea 2013]
- 544.7 s-1 for NADH (mutant D397E, pH 8.0, temperature not specified in the publication); Vibrio cholerae serotype O1 [Shea 2013]
- 560.8 s-1 for NADH (mutant D397N, pH 8.0, temperature not specified in the publication); Vibrio cholerae serotype O1 [Shea 2013]
- 57.7 s-1 for ubiquinone-1 (mutant D397S, pH 8.0, temperature not specified in the publication); Vibrio cholerae serotype O1 [Shea 2013]
- 58.8 s-1 for ubiquinone-1 (mutant D397K, pH 8.0, temperature not specified in the publication, presence of 100 mM Na+); Vibrio cholerae serotype O1 [Shea 2013]
- 580.2 s-1 for NADH (mutant D397A, pH 8.0, temperature not specified in the publication, presence of 100 mM Na+); Vibrio cholerae serotype O1 [Shea 2013]
- 587.2 s-1 for NADH (wild-type, pH 8.0, temperature not specified in the publication, presence of 100 mM Li+); Vibrio cholerae serotype O1 [Shea 2013]
- 59.7 s-1 for ubiquinone-1 (mutant D397N, pH 8.0, temperature not specified in the publication); Vibrio cholerae serotype O1 [Shea 2013]
- 59.8 s-1 for ubiquinone-1 (mutant D397K, pH 8.0, temperature not specified in the publication, presence of 100 mM Li+); Vibrio cholerae serotype O1 [Shea 2013]
- 600.1 s-1 for NADH (wild-type, pH 8.0, temperature not specified in the publication, presence of 100 mM Na+); Vibrio cholerae serotype O1 [Shea 2013]
- 603.2 s-1 for NADH (mutant D397S, pH 8.0, temperature not specified in the publication, presence of 100 mM Li+); Vibrio cholerae serotype O1 [Shea 2013]
- 61.3 s-1 for ubiquinone-1 (mutant D397K, pH 8.0, temperature not specified in the publication); Vibrio cholerae serotype O1 [Shea 2013]
- 61.9 s-1 for ubiquinone-1 (mutant D397C, presence of 2-mercaptoethanol, pH 8.0, temperature not specified in the publication); Vibrio cholerae serotype O1 [Shea 2013]
- 622.2 s-1 for NADH (mutant D397A, pH 8.0, temperature not specified in the publication); Vibrio cholerae serotype O1 [Shea 2013]
- 629.8 s-1 for NADH (mutant D397A, pH 8.0, temperature not specified in the publication, presence of 100 mM Li+); Vibrio cholerae serotype O1 [Shea 2013]
- 65.7 s-1 for ubiquinone-1 (mutant D397C, pH 8.0, temperature not specified in the publication); Vibrio cholerae serotype O1 [Shea 2013]
- 656.6 s-1 for NADH (mutant D397C, pH 8.0, temperature not specified in the publication, presence of 100 mM Na+); Vibrio cholerae serotype O1 [Shea 2013]
- 66 s-1 for ubiquinone-1 (mutant D397E, pH 8.0, temperature not specified in the publication); Vibrio cholerae serotype O1 [Shea 2013]
- 66.3 s-1 for ubiquinone-1 (wild-type, pH 8.0, temperature not specified in the publication); Vibrio cholerae serotype O1 [Shea 2013]
- 660.4 s-1 for NADH (mutant D397N, pH 8.0, temperature not specified in the publication, presence of 100 mM Li+); Vibrio cholerae serotype O1 [Shea 2013]
- 662.9 s-1 for NADH (mutant D397S, pH 8.0, temperature not specified in the publication, presence of 100 mM Na+); Vibrio cholerae serotype O1 [Shea 2013]
- 673.7 s-1 for NADH (mutant D397E, pH 8.0, temperature not specified in the publication, presence of 100 mM Na+); Vibrio cholerae serotype O1 [Shea 2013]
- 681.6 s-1 for NADH (mutant D397N, pH 8.0, temperature not specified in the publication, presence of 100 mM Na+); Vibrio cholerae serotype O1 [Shea 2013]
- 690.9 s-1 for NADH (mutant D397C, pH 8.0, temperature not specified in the publication, presence of 100 mM Li+); Vibrio cholerae serotype O1 [Shea 2013]
- 694.6 s-1 for NADH (mutant D397C, presence of 2-mercaptoethanol, pH 8.0, temperature not specified in the publication, presence of 100 mM Na+); Vibrio cholerae serotype O1 [Shea 2013]
- 695.4 s-1 for NADH (mutant D397E, pH 8.0, temperature not specified in the publication, presence of 100 mM Li+); Vibrio cholerae serotype O1 [Shea 2013]
- 696.7 s-1 for NADH (mutant D397C, presence of 2-mercaptoethanol, pH 8.0, temperature not specified in the publication, presence of 100 mM Li+); Vibrio cholerae serotype O1 [Shea 2013]
- 70.6 s-1 for ubiquinone-1 (mutant D397A, pH 8.0, temperature not specified in the publication, presence of 100 mM Na+); Vibrio cholerae serotype O1 [Shea 2013]
- 72.3 s-1 for ubiquinone-1 (mutant D397A, pH 8.0, temperature not specified in the publication); Vibrio cholerae serotype O1 [Shea 2013]
- 72.3 s-1 for ubiquinone-1 (mutant D397A, pH 8.0, temperature not specified in the publication, presence of 100 mM Li+); Vibrio cholerae serotype O1 [Shea 2013]
- 80.7 s-1 for ubiquinone-1 (mutant D397S, pH 8.0, temperature not specified in the publication, presence of 100 mM Li+); Vibrio cholerae serotype O1 [Shea 2013]
- 95.5 s-1 for ubiquinone-1 (mutant D397N, pH 8.0, temperature not specified in the publication, presence of 100 mM Li+); Vibrio cholerae serotype O1 [Shea 2013]
- 96.4 s-1 for ubiquinone-1 (mutant D397E, pH 8.0, temperature not specified in the publication, presence of 100 mM Li+); Vibrio cholerae serotype O1 [Shea 2013]

kcat/KM:
- 525 mM-1 s-1 for ubiquinone-1 (mutant G140A, pH 8.0, temperature not specified in the publication); Vibrio cholerae serotype O1 [Juarez 2012]
- 525 mM-1 s-1 for ubiquinone-1 (mutant G140L, pH 8.0, temperature not specified in the publication); Vibrio cholerae serotype O1 [Juarez 2012]
- 525 mM-1 s-1 for ubiquinone-1 (mutant G141A, pH 8.0, temperature not specified in the publication); Vibrio cholerae serotype O1 [Juarez 2012]
- 525 mM-1 s-1 for ubiquinone-1 (mutant G141L, pH 8.0, temperature not specified in the publication); Vibrio cholerae serotype O1 [Juarez 2012]
- 525 mM-1 s-1 for ubiquinone-1 (mutant G141V, pH 8.0, temperature not specified in the publication); Vibrio cholerae serotype O1 [Juarez 2012]
- 525 mM-1 s-1 for ubiquinone-1 (wild-type, pH 8.0, temperature not specified in the publication); Vibrio cholerae serotype O1 [Juarez 2012]

Specific activity:
- 0.22 µmol/min/mg (in solubilized membranes); Klebsiella pneumoniae [Vgenopoulou 2006]
- 0.77 µmol/min/mg (after purification); Klebsiella pneumoniae [Vgenopoulou 2006]

Function:
- Na+-NQR is composed of six subunits NqrA-F and harbours at least five redox active cofactors: A non-covalently bound FAD and a 2Fe-2S cluster in the NqrF subunit, two covalently bound FMNs. The catalytic site of quinone reduction is located on NqrA. The two ligands bind to an extended binding pocket in direct vicinity to each other; Vibrio cholerae serotype O1 [Nedielkov 2013]
- aspartate 397 in subunit B of the Na+-pumping NADH: quinone oxidoreductase forms part of a sodium binding site, is involved in cation selectivity and affects cation binding site cooperativity. The enzyme is partially functional with only one sodium-binding site, which indicates that the sites are connected to independent and probably parallel sodium pumping pathways; Vibrio cholerae serotype O1 [Shea 2013]
- structural analysis of the NqrF subunit, overview; Vibrio harveyi [Fadeeva 2011]
- subunit NqrB residues G140 and G141 are critical for the binding and reaction of Na+-NQR with its electron acceptor, ubiquinone; Vibrio cholerae serotype O1 [Juarez 2012]
- the enzyme shows dependence on covalently bound flavin; Vibrio harveyi, Klebsiella pneumoniae [Bertsova 2013]
- malfunction (glycine 140 and glycine 141 of the NqrB subunit in the functional binding of ubiquinone. Mutations at these residues alter the affinity of the enzyme for ubiquinol. Mutations in residue NqrBG140 almost completely abolished the electron transfer to ubiquinone); Vibrio cholerae serotype O1 [Juarez 2012]
- malfunction (inactivation of the apbE gene in Klebsiella pneumoniae, wherein the nqr operon and apbE are well separated in the chromosome, results in a complete loss of the quinone reductase activity of Na+-NQR); Klebsiella pneumoniae [Bertsova 2013]
- metabolism (Na+-NQR couples the free energy of electron transfer reactions to electrogenic pumping of sodium across the cell membrane. Na+ uptake by Na+-NQR is a nonelectrogenic process that occurs upon electron transfer from the 2Fe-2S-center to FMN of subunit NqrC, while the electrogenic transport of Na+ across the membrane, and likely release into solution, occurs upon electron transfer from FMN of subunit NqrB to riboflavin); Vibrio cholerae serotype O1 [Juarez 2010]
- metabolism (the enzyme is the main entrance for electrons into the respiratory chain of many marine and pathogenic bacteria. The enzyme accepts electrons from NADH and donates them to ubiquinone, and the free energy released by this redox reaction is used to create an electrochemical gradient of sodium across the cell membrane); Vibrio cholerae serotype O1 [Juarez 2012]
- physiological function (Na+-NQR acts as a as a producer of ROS in vivo. The amount of cytoplasmic ROS detected in Vibrio cholerae cells producing variants of Na+-NQR correlates well with rates of superoxide formation by the corresponding membrane fractions. Membranes from wild-type show increased superoxide production activity compared to membranes from a mutant lacking Na+-NQR. Overexpression of plasmid-encoded Na+-NQR results in a drastic increase in the formation of superoxide. The reduced FAD cofactor of cytoplasmic NqrF subunit is the site for intracellular superoxide formation); Vibrio cholerae serotype O1 [Muras 2016]
- physiological function (Na+-NQR is a component of respiratory chain and generates a redox-driven transmembrane electrochemical Na+ potential); Vibrio harveyi [Bogachev 2009c]
- physiological function (Vibrio cholerae relies on the Na+-pumping NADH:quinone oxidoreductase as the first complex in its respiratory chain); Vibrio cholerae serotype O1 [Casutt 2011]
- physiological function (presence of Na+-NQR affects central regulatory protein ToxT expression only at the early-log growth phase, whereas lack of Na+-NQR decreases cholera toxin production after the mid-log growth phase. Decreased cholera toxin production is independent of ToxT and CtxB transcription but dependent on electron transport chain activity. Inhibition of Na+-NQR and succinate dehydrogenase strongly inhibits cholera toxin production in both classical and El Tor biotype strains of Vibrio cholerae); Vibrio cholerae O1 [Minato 2014]
- physiological function (the Na+-translocating NADH:quinone oxidoreductase is the entry site for electrons into the respiratory chain and the main sodium pump in Vibrio cholerae); Vibrio cholerae serotype O1 [Juarez 2011]
- physiological function (the enzyme exploits the free energy liberated during oxidation of NADH with ubiquinone to pump sodium ions across the cytoplasmic membrane); Vibrio cholerae serotype O1 [Nedielkov 2013]
- physiological function (the enzyme is the entry site of electrons into the aerobic respiratory chain, catalyzing the electron transfer from NADH to ubiquinone, which is coupled to the pumping of sodium ions across the membrane. The sodium gradient produced by Na+-NQR is used by the cell for ATP synthesis, transport of nutrients, rotation of the flagellum, among other processes); Vibrio cholerae serotype O1 [Shea 2013]
- physiological function (the sodium ion-translocating NADH:quinone oxidoreductase from the human pathogen Vibrio cholerae is a respiratory membrane protein complex that couples the oxidation of NADHto the transport of Na+ across the bacterial membrane); Vibrio cholerae serotype O1 [Casutt 2010b]

References:
[Vgenopoulou 2006] Vgenopoulou, I.; Gemperli, A.C.; Steuber, J. Specific modification of a Na+ binding site in NADH:quinone oxidoreductase from Klebsiella pneumoniae with dicyclohexylcarbodiimide (2006), J. Bacteriol., 188, 3264-3272.
[Juarez 2009a] Juarez, O.; Athearn, K.; Gillespie, P.; Barquera, B. Acid residues in the transmembrane helices of the Na+-pumping NADH:quinone oxidoreductase from vibrio cholerae involved in sodium translocation (2009), Biochemistry, 48, 9516-9524.
[Fadeeva 2008b] Fadeeva, M.S.; Nunez, C.; Bertsova, Y.V.; Espin, G.; Bogachev, A.V. Catalytic properties of Na+-translocating NADH:quinone oxidoreductases from Vibrio harveyi, Klebsiella pneumoniae, and Azotobacter vinelandii (2008), FEMS Microbiol. Lett., 279, 116-123.
[Lin 2007] Lin, P.C.; Turk, K.; Hase, C.C.; Fritz, G.; Steuber, J. Quinone reduction by the Na+-translocating NADH dehydrogenase promotes extracellular superoxide production in Vibrio cholerae (2007), J. Bacteriol., 189, 3902-3908.
[Bogachev 2009c] Bogachev, A.V.; Belevich, N.P.; Bertsova, Y.V.; Verkhovsky, M.I. Primary steps of the Na+-translocating NADH:ubiquinone oxidoreductase catalytic cycle resolved by the ultrafast freeze-quench approach (2009), J. Biol. Chem., 284, 5533-5538.
[Juarez 2010] Juarez, O.; Morgan, J.E.; Nilges, M.J.; Barquera, B. Energy transducing redox steps of the Na+-pumping NADH:quinone oxidoreductase from Vibrio cholerae (2010), Proc. Natl. Acad. Sci. USA, 107, 12505-12510.
[Fadeeva 2011] Fadeeva, M.S.; Bertsova, Y.V.; Euro, L.; Bogachev, A.V. Cys377 residue in NqrF subunit confers Ag+ sensitivity of Na+-translocating NADH:quinone oxidoreductase from Vibrio harveyi (2011), Biochemistry (Moscow), 76, 186-195.
[Casutt 2010b] Casutt, M.S.; Huber, T.; Brunisholz, R.; Tao, M.; Fritz, G.; Steuber, J. Localization and function of the membrane-bound riboflavin in the Na+-translocating NADH:quinone oxidoreductase (Na+-NQR) from Vibrio cholerae (2010), J. Biol. Chem., 285, 27088-27099.
[Juarez 2011] Juarez, O.; Shea, M.E.; Makhatadze, G.I.; Barquera, B. The role and specificity of the catalytic and regulatory cation-binding sites of the Na+-pumping NADH:quinone oxidoreductase from Vibrio cholerae (2011), J. Biol. Chem., 286, 26383-26390.
[Casutt 2011] Casutt, M.S.; Nedielkov, R.; Wendelspiess, S.; Vossler, S.; Gerken, U.; Murai, M.; Miyoshi, H.; Moeller, H.M.; Steuber, J. Localization of ubiquinone-8 in the Na+-pumping NADH:quinone oxidoreductase from Vibrio cholerae (2011), J. Biol. Chem., 286, 40075-40082.
[Juarez 2012] Juarez, O.; Neehaul, Y.; Turk, E.; Chahboun, N.; DeMicco, J.M.; Hellwig, P.; Barquera, B. The role of glycine residues 140 and 141 of subunit B in the functional ubiquinone binding site of the Na+-pumping NADH:quinone oxidoreductase from Vibrio cholerae (2012), J. Biol. Chem., 287, 25678-25685.
[Nedielkov 2013] Nedielkov, R.; Steffen, W.; Steuber, J.; Moller, H.M. NMR reveals double occupancy of quinone-type ligands in the catalytic quinone binding site of the Na+-translocating NADH:quinone oxidoreductase from Vibrio cholerae (2013), J. Biol. Chem., 288, 30597-30606.
[Shea 2013] Shea, M.E.; Juarez, O.; Cho, J.; Barquera, B. Aspartic acid 397 in subunit B of the Na+-pumping NADH: quinone oxidoreductase from Vibrio cholerae forms part of a sodium binding site, is involved in cation selectivity and affects cation binding site cooperativity (2013), J. Biol. Chem., 288, 31241-31249.
[Muras 2016] Muras, V.; Dogaru-Kinn, P.; Minato, Y.; Haese, C.C.; Steuber, J. The Na+-translocating NADH quinone oxidoreductase enhances oxidative stress in the cytoplasm of Vibrio cholerae (2016), J. Bacteriol., 198, 2307-2317 .
[Bertsova 2013] Bertsova, Y.V.; Fadeeva, M.S.; Kostyrko, V.A.; Serebryakova, M.V.; Baykov, A.A.; Bogachev, A.V. Alternative pyrimidine biosynthesis protein ApbE is a flavin transferase catalyzing covalent attachment of FMN to a threonine residue in bacterial flavoproteins (2013), J. Biol. Chem., 288, 14276-14286 .
[Ito 2017] Ito, T.; Murai, M.; Ninokura, S.; Kitazumi, Y.; Mezic, K.; Cress, B.; Koffas, M.; Morgan, J.; Barquera, B.; Miyoshi, H. Identification of the binding sites for ubiquinone and inhibitors in the Na+-pumping NADH-ubiquinone oxidoreductase from Vibrio cholerae by photoaffinity labeling (2017), J. Biol. Chem., 292, 7727-7742 .
[Minato 2014] Minato, Y.; Fassio, S.; Reddekopp, R.; Häse, C. Inhibition of the sodium-translocating NADH-ubiquinone oxidoreductase [Na+-NQR] decreases cholera toxin production in Vibrio cholerae O1 at the late exponential growth phase (2014), Microb. Pathog., 66, 36-39 .